MNXR195283: pyruvate, water dikinase

Reaction: PEP synthetase + Mn(2+) = Enzyme-ligand complex
Not balanced or not checked.
Compounds:
- PEP synthetase (MNXM1137559; sabiorkM:32398)
- Mn(2+) (MNXM2255; chebi:29035), Mn, charge 2, SMILES [Mn+2]
- Enzyme-ligand complex (MNXM162296; sabiorkM:29030)
EC numbers: 2.7.9.2 (pyruvate, water dikinase)

The same reaction in each source database:
- SABIO-RK 15921: Mn2+ + PEP synthetase = Enzyme-ligand complex
